conserved cytoplasmic membrane protein, CmpX protein conserved cytoplasmic membrane protein, CmpX (cmpX, PA1775)

Organism: Pseudomonas aeruginosa PAO1
Location: Outer Membrane Vesicle
General function: biological_process
Specific function: molecular_function

Gene Ontology:
Component: cellular_component; membrane
Function: molecular_function
Process: biological_process